taxoid 14beta-hydroxylase
EC 1.14.13.146
Class: Oxidoreductases > Acting on paired donors, with incorporation or reduction of molecular oxygen > With NADH or NADPH as one donor, and incorporation of one atom of oxygen into the other donor
Systematic name: 10beta-hydroxytaxa-4(20),11-dien-5alpha-yl-acetate,NADPH:oxygen 14-oxidoreductase

## Reaction
  10beta-hydroxytaxa-4(20),11-dien-5alpha-yl acetate + O2 + NADPH + H+ = 10beta,14beta-dihydroxytaxa-4(20),11-dien-5alpha-yl acetate + NADP+ + H2O

## Reactions in KEGG
  Taxa-4(20),11(12)-dien-5alpha-acetoxy-10beta-ol + Oxygen + NADPH + H+ <=> 10beta,14beta-Dihydroxytaxa-4(20),11-dien-5alpha-yl acetate + NADP+ + H2O (R09867)

## Substrates
  10beta-hydroxytaxa-4(20),11-dien-5alpha-yl acetate; O2; NADPH; H+

## Products
  10beta,14beta-dihydroxytaxa-4(20),11-dien-5alpha-yl acetate; NADP+; H2O

## Pathways
  Diterpenoid biosynthesis (map00904)
  Biosynthesis of secondary metabolites (map01110)

## Comment
  Requires cytochrome P450. From the yew Taxus cuspidata. Also acts on taxa-4(20),11-dien-5alpha-yl acetate.

## Orthologs
  taxoid 14beta-hydroxylase (CYP725A3, K20512)

## History
  EC 1.14.13.146 created 2012

## References
  Jennewein S et al. Taxoid metabolism: Taxoid 14beta-hydroxylase is a cytochrome P450-dependent monooxygenase. Arch Biochem Biophys 413:262-70 (2003) PMID:12729625
